RHEA:32655: eugenol synthase

Enzyme classification: EC 1.1.1.318, eugenol synthase
Equation: eugenol + a carboxylate + NADP(+) = a coniferyl ester + NADPH
Left side:
- eugenol: CHEBI:4917; formula C10H12O2, charge 0; SMILES C=CCc1ccc(O)c(OC)c1
- a carboxylate [carboxylic acid anion]: CHEBI:29067; formula CO2R, charge -1; SMILES [1*]C(=O)[O-]
- NADP(+) [NADP(3−)]: CHEBI:58349; formula C21H25N7O17P3, charge -3; SMILES NC(=O)c1ccc[n+]([C@@H]2O[C@H](COP(=O)([O-])OP(=O)([O-])OC[C@H]3O[C@@H](n4cnc5c(N)ncnc54)[C@H](OP(=O)([O-])[O-])[C@@H]3O)[C@@H](O)[C@H]2O)c1
Right side:
- a coniferyl ester [coniferyl ester]: CHEBI:64292; formula C11H11O4R, charge 0; SMILES *C(=O)OC/C=C/c1ccc(O)c(OC)c1
- NADPH [NADPH(4−)]: CHEBI:57783; formula C21H26N7O17P3, charge -4; SMILES NC(=O)C1=CN([C@@H]2O[C@H](COP(=O)([O-])OP(=O)([O-])OC[C@H]3O[C@@H](n4cnc5c(N)ncnc54)[C@H](OP(=O)([O-])[O-])[C@@H]3O)[C@@H](O)[C@H]2O)C=CC1
Reaction SMILES (left to right): C=CCC1=CC=C(O)C(OC)=C1.[1*]C(=O)[O-].NC(=O)C1=CC=C[N+]([C@@H]2O[C@H](COP(=O)([O-])OP(=O)([O-])OC[C@H]3O[C@@H](N4C=NC5=C4N=CN=C5N)[C@H](OP(=O)([O-])[O-])[C@@H]3O)[C@@H](O)[C@H]2O)=C1>>*C(=O)OC/C=C/C1=CC=C(O)C(OC)=C1.NC(=O)C1=CN([C@@H]2O[C@H](COP(=O)([O-])OP(=O)([O-])OC[C@H]3O[C@@H](N4C=NC5=C4N=CN=C5N)[C@H](OP(=O)([O-])[O-])[C@@H]3O)[C@@H](O)[C@H]2O)C=CC1
Status: approved, chemically balanced.
Cross-references: MetaCyc RXN-12939; KEGG R09930

Enzymes curated in Swiss-Prot (4 proteins, 3 organisms):
- Clarkia breweri (Fairy fans) (Eucharidium breweri): EGS2, Eugenol synthase 2 (B2WSN0; physiological direction right-to-left; experimental; PMID:18208524); EGS1, Eugenol synthase 1 (D0VWT0; physiological direction right-to-left; experimental; PMID:18208524)
- Ocimum basilicum (Sweet basil): EGS1, Eugenol synthase 1 (Q15GI4; physiological direction right-to-left; experimental; PMID:16782809, PMID:17912370)
- Petunia hybrida (Petunia): EGS1, Eugenol synthase 1 (B2WSN1; physiological direction right-to-left; experimental; PMID:18208524)

Literature: PMID:17624297, PMID:18987218, PMID:18208524, PMID:16782809, PMID:17912370
